# Cadherin-related family member 3 (gene CDHR3, UniProt Q6ZTQ4, HMDBP07517, locus 7q22.3); also called Cadherin-like protein 28

Organism: Homo sapiens
Location: Cell membrane; Single-pass type I membrane protein
General function: Involved in calcium ion binding
Specific function: Cadherins are calcium dependent cell adhesion proteins. They preferentially interact with themselves in a homophilic manner in connecting cells; cadherins may thus contribute to the sorting of heterogeneous cell types
Domains: Cadherin (PF00028)

## Associated metabolites
Calcium

## Gene Ontology
Component: cell part; membrane
Function: ion binding; cation binding; metal ion binding; binding; calcium ion binding
Process: cellular process; cell adhesion; cell-cell adhesion; homophilic cell adhesion

## References
PMID 14702039, PMID 15489334, PMID 12690205